Curated chemical-gene interactions, Comparative Toxicogenomics Database (part 2 of 3)
Organism: Rattus norvegicus

- Dexamethasone inhibits the reaction [the compound results in decreased expression of IL4 protein] (PMID 16867261)
- Sulfasalazine inhibits the reaction [the compound results in decreased secretion of IL4 protein] (PMID 25729217)
- Chalcones inhibits the reaction [the compound results in increased expression of IL6 mRNA] (PMID 22410118)
- Chalcones inhibits the reaction [the compound results in increased expression of IL6 protein] (PMID 22410118)
- cinnamaldehyde inhibits the reaction [the compound results in increased expression of IL6 protein] (PMID 33522063)
- hesperetin inhibits the reaction [the compound results in increased expression of IL6 protein] (PMID 33522063)
- Hydroxamic Acids analog promotes the reaction [the compound results in increased expression of IL6 mRNA] (PMID 30503585)
- Iridoid Glycosides inhibits the reaction [the compound results in increased expression of IL6 mRNA] (PMID 21070844)
- Methylene Blue inhibits the reaction [the compound results in increased expression of IL6 protein] (PMID 31428839)
- oxymatrine inhibits the reaction [the compound results in increased expression of IL6 mRNA] (PMID 35290143)
- oxymatrine inhibits the reaction [the compound results in increased expression of IL6 protein] (PMID 35290143)
- Sulfasalazine inhibits the reaction [the compound results in increased expression of IL6 mRNA] (PMID 21070844, 35290143)
- Sulfasalazine inhibits the reaction [the compound results in increased expression of IL6 protein] (PMID 31428839, 35290143)
- Sulfur Dioxide inhibits the reaction [the compound results in increased expression of IL6 mRNA] (PMID 30503585)
- cinnamaldehyde inhibits the reaction [the compound results in increased phosphorylation of JAK2 protein] (PMID 33522063)
- hesperetin inhibits the reaction [the compound results in increased phosphorylation of JAK2 protein] (PMID 33522063)
- Sulfur Dioxide inhibits the reaction [the compound results in increased lipidation of MAP1LC3B protein] (PMID 30503585)
- ilomastat affects the reaction [the compound results in increased expression of MMP1 protein] (PMID 18837084)
- ilomastat inhibits the reaction [the compound results in increased expression of MMP1 mRNA] (PMID 18837084)
- 4-methylesculetin inhibits the reaction [the compound results in increased activity of and results in increased cleavage of MMP9 protein] (PMID 22119283)
- Prednisolone inhibits the reaction [the compound results in increased activity of and results in increased cleavage of MMP9 protein] (PMID 22119283)
- Sulfasalazine inhibits the reaction [the compound results in increased activity of and results in increased cleavage of MMP9 protein] (PMID 22119283)
- the compound results in increased activity of and results in increased cleavage of MMP9 protein (PMID 22119283)
- 4-methylesculetin inhibits the reaction [the compound results in increased activity of MPO protein] (PMID 22119283, 31669340)
- Aspirin promotes the reaction [the compound results in increased activity of MPO protein] (PMID 21893697, 22039321)
- bergenin inhibits the reaction [the compound results in increased activity of MPO protein] (PMID 30365937)
- Cadmium Chloride inhibits the reaction [the compound results in increased activity of MPO protein] (PMID 17292349)
- Celecoxib promotes the reaction [the compound results in increased activity of MPO protein] (PMID 21893697)
- Chalcones inhibits the reaction [the compound results in increased activity of MPO protein] (PMID 22410118)
- cinnamaldehyde inhibits the reaction [the compound results in increased activity of MPO protein] (PMID 33522063)
- Ciprofloxacin inhibits the reaction [the compound results in increased activity of MPO protein] (PMID 24101390)
- Curcumin inhibits the reaction [the compound results in increased activity of MPO protein] (PMID 16804969, 16867261, 17276891)
- dapagliflozin inhibits the reaction [the compound results in increased activity of MPO protein] (PMID 33412153)
- Dexamethasone inhibits the reaction [the compound results in increased activity of MPO protein] (PMID 16867261)
- Dinoprostone analog inhibits the reaction [the compound results in increased activity of MPO protein] (PMID 22039321)
- Genistein inhibits the reaction [the compound results in increased activity of MPO protein] (PMID 19234664)
- geraniol inhibits the reaction [the compound results in increased expression of MPO protein] (PMID 26165751)
- Heme inhibits the reaction [the compound results in increased activity of MPO protein] (PMID 17292349)
- hesperetin inhibits the reaction [the compound results in increased activity of MPO protein] (PMID 33522063)
- Hydroxamic Acids analog promotes the reaction [the compound results in increased expression of MPO protein] (PMID 30503585)
- Indomethacin inhibits the reaction [Smoke promotes the reaction [the compound results in increased activity of MPO protein]] (PMID 11137876)
- Indomethacin inhibits the reaction [the compound results in increased activity of MPO protein] (PMID 11137876)
- Inosine Monophosphate inhibits the reaction [the compound results in increased activity of MPO protein] (PMID 20868668)
- Iridoid Glycosides inhibits the reaction [the compound results in increased activity of MPO protein] (PMID 21070844)
- Isatin inhibits the reaction [the compound results in increased expression of MPO] (PMID 24316276)
- Mesalamine inhibits the reaction [the compound results in increased activity of MPO protein] (PMID 30365937, 33412153)
- Methylene Blue inhibits the reaction [the compound results in increased expression of MPO protein] (PMID 31428839)
- montelukast inhibits the reaction [the compound results in increased activity of MPO protein] (PMID 11698051)
- N-(3-(aminomethyl)benzyl)acetamidine inhibits the reaction [the compound results in increased activity of MPO protein] (PMID 11504810)
- nimesulide inhibits the reaction [the compound results in increased activity of MPO protein] (PMID 11137876)
- nitroaspirin inhibits the reaction [the compound results in increased activity of MPO protein] (PMID 22039321)
- [potassium oxonate co-treated with Inosine Monophosphate] inhibits the reaction [the compound results in increased activity of MPO protein] (PMID 20868668)
- potassium oxonate inhibits the reaction [the compound results in increased activity of MPO protein] (PMID 20868668)
- Prednisolone inhibits the reaction [the compound results in increased activity of MPO protein] (PMID 22119283)
- Resveratrol inhibits the reaction [the compound results in increased activity of MPO protein] (PMID 16474422, 22029500)
- Rifampin inhibits the reaction [the compound results in increased activity of MPO protein] (PMID 24101390)
- SC 560 promotes the reaction [the compound results in increased activity of MPO protein] (PMID 22039321)
- SCH 442416 inhibits the reaction [Inosine Monophosphate inhibits the reaction [the compound results in increased activity of MPO protein]] (PMID 20868668)
- Smoke promotes the reaction [the compound results in increased activity of MPO protein] (PMID 11137876)
- Spironolactone inhibits the reaction [the compound results in increased activity of MPO protein] (PMID 24101390)
- Sulfasalazine inhibits the reaction [the compound results in increased activity of MPO protein] (PMID 22119283)
- Sulfasalazine inhibits the reaction [the compound results in increased expression of MPO protein] (PMID 26165751, 31428839)
- Sulfur Dioxide inhibits the reaction [the compound results in increased expression of MPO protein] (PMID 30503585)
- Telmisartan inhibits the reaction [the compound results in increased activity of MPO protein] (PMID 24831514)
- tin protoporphyrin IX promotes the reaction [the compound results in increased activity of MPO protein] (PMID 17292349)
- zileuton inhibits the reaction [the compound results in increased activity of MPO protein] (PMID 11698051)
- zinc protoporphyrin promotes the reaction [the compound results in increased activity of MPO protein] (PMID 17292349)
- dapagliflozin inhibits the reaction [the compound results in increased phosphorylation of MTOR protein] (PMID 33412153)
- Mesalamine inhibits the reaction [the compound results in increased phosphorylation of MTOR protein] (PMID 33412153)
- Active Hexose Correlated Compound inhibits the reaction [the compound results in increased expression of MUC17 mRNA] (PMID 17449585)
- Sulfasalazine inhibits the reaction [the compound results in increased expression of MUC17 mRNA] (PMID 17449585)
- Active Hexose Correlated Compound inhibits the reaction [the compound results in increased expression of MUC2 mRNA] (PMID 17449585)
- Sulfasalazine inhibits the reaction [the compound results in increased expression of MUC2 mRNA] (PMID 17449585)
- Active Hexose Correlated Compound inhibits the reaction [the compound results in increased expression of MUC4 mRNA] (PMID 17449585)
- kappa-casein glycomacropeptide inhibits the reaction [the compound results in increased expression of MUC4 mRNA] (PMID 15867298)
- Sulfasalazine inhibits the reaction [the compound results in increased expression of MUC4 mRNA] (PMID 17449585)
- Curcumin inhibits the reaction [the compound results in increased expression of MYD88 protein] (PMID 19002562)
- oxymatrine inhibits the reaction [the compound results in increased expression of MYD88 protein] (PMID 35290143)
- Sulfasalazine inhibits the reaction [the compound results in increased expression of MYD88 protein] (PMID 35290143)
- 4-methylesculetin inhibits the reaction [the compound results in decreased expression of NFE2L2 mRNA] (PMID 31669340)
- dapagliflozin inhibits the reaction [the compound affects the expression of NFE2L2 protein] (PMID 33412153)
- Mesalamine inhibits the reaction [the compound affects the expression of NFE2L2 protein] (PMID 33412153)
- Methylene Blue inhibits the reaction [the compound results in decreased expression of NFE2L2 mRNA] (PMID 31428839)
- Sulfasalazine inhibits the reaction [the compound results in decreased expression of NFE2L2 mRNA] (PMID 31428839)
- geraniol inhibits the reaction [the compound results in increased expression of NFKB1 protein] (PMID 26165751)
- Sulfasalazine inhibits the reaction [the compound results in increased expression of NFKB1 protein] (PMID 26165751)
- bergenin inhibits the reaction [the compound results in decreased expression of NFKBIA protein] (PMID 30365937)
- Curcumin inhibits the reaction [the compound results in increased degradation of NFKBIA protein] (PMID 15793857)
- Sulfasalazine inhibits the reaction [the compound results in increased degradation of NFKBIA protein] (PMID 15793857)
- bergenin inhibits the reaction [the compound results in increased expression of NLRP3 protein] (PMID 30365937)
- Alendronate affects the reaction [the compound results in increased expression of NOS2 protein] (PMID 17375077)
- Ampicillin inhibits the reaction [Aspirin promotes the reaction [the compound results in increased expression of NOS2 mRNA]] (PMID 21893697)
- Ampicillin inhibits the reaction [Celecoxib promotes the reaction [the compound results in increased expression of NOS2 mRNA]] (PMID 21893697)
- Aspirin promotes the reaction [the compound results in increased expression of NOS2 mRNA] (PMID 21893697)
- bergenin inhibits the reaction [the compound results in increased expression of NOS2 protein] (PMID 30365937)
- Celecoxib promotes the reaction [the compound results in increased expression of NOS2 mRNA] (PMID 21893697)
- Hydroxamic Acids analog promotes the reaction [the compound results in increased expression of NOS2 mRNA] (PMID 30503585)
- kappa-casein glycomacropeptide inhibits the reaction [the compound results in increased expression of NOS2 protein] (PMID 15867298)
- Methylene Blue inhibits the reaction [the compound results in increased activity of NOS2 protein] (PMID 31428839)
- montelukast inhibits the reaction [the compound results in increased expression of NOS2 protein] (PMID 11698051)
- nitroaspirin inhibits the reaction [the compound results in increased expression of NOS2 mRNA] (PMID 22039321)
- Sulfasalazine affects the reaction [the compound results in increased expression of NOS2 protein] (PMID 17375077)
- Sulfasalazine inhibits the reaction [the compound results in increased activity of NOS2 protein] (PMID 31428839)
- Sulfasalazine inhibits the reaction [the compound results in increased expression of NOS2 protein] (PMID 15867298)
- Sulfur Dioxide inhibits the reaction [the compound results in increased expression of NOS2 mRNA] (PMID 30503585)
- Telmisartan inhibits the reaction [the compound results in increased expression of NOS2 mRNA] (PMID 24831514)
- oxymatrine inhibits the reaction [the compound results in decreased expression of OCLN mRNA] (PMID 35290143)
- oxymatrine inhibits the reaction [the compound results in decreased expression of OCLN protein] (PMID 35290143)
- Sulfasalazine inhibits the reaction [the compound results in decreased expression of OCLN mRNA] (PMID 35290143)
- Sulfasalazine inhibits the reaction [the compound results in decreased expression of OCLN protein] (PMID 35290143)
- Mesalamine inhibits the reaction [the compound results in increased expression of OPRD1 mRNA] (PMID 24637189)
- Mesalamine inhibits the reaction [the compound results in increased expression of OPRD1 protein] (PMID 24637189)
- qingre zaoshi liangxue fang inhibits the reaction [the compound results in increased expression of OPRD1 mRNA] (PMID 24637189)
- qingre zaoshi liangxue fang inhibits the reaction [the compound results in increased expression of OPRD1 protein] (PMID 24637189)
- Chalcones inhibits the reaction [the compound results in increased expression of PECAM1 protein] (PMID 22410118)
- Curcumin inhibits the reaction [the compound results in decreased expression of PPARG mRNA] (PMID 16782535)
- Curcumin inhibits the reaction [the compound results in decreased expression of PPARG protein] (PMID 16782535)
- Dexamethasone inhibits the reaction [the compound results in decreased expression of PPARG mRNA] (PMID 16782535)
- Dexamethasone inhibits the reaction [the compound results in decreased expression of PPARG protein] (PMID 16782535)
- geraniol inhibits the reaction [the compound results in decreased expression of PPARG mRNA] (PMID 26165751)
- geraniol inhibits the reaction [the compound results in decreased expression of PPARG protein] (PMID 26165751)
- Sulfasalazine inhibits the reaction [the compound results in decreased expression of PPARG mRNA] (PMID 26165751)
- Sulfasalazine inhibits the reaction [the compound results in decreased expression of PPARG protein] (PMID 26165751)
- Telmisartan inhibits the reaction [the compound results in decreased expression of PPARG mRNA] (PMID 24831514)
- Alendronate affects the reaction [the compound results in increased expression of PTGS2 protein] (PMID 17375077)
- Ampicillin inhibits the reaction [Aspirin promotes the reaction [the compound results in increased expression of PTGS2 mRNA]] (PMID 21893697)
- Ampicillin inhibits the reaction [Celecoxib promotes the reaction [the compound results in increased expression of PTGS2 mRNA]] (PMID 21893697)
- Aspirin promotes the reaction [the compound results in increased expression of PTGS2 mRNA] (PMID 21893697)
- bergenin inhibits the reaction [the compound results in increased expression of PTGS2 protein] (PMID 30365937)
- Celecoxib promotes the reaction [the compound results in increased expression of PTGS2 mRNA] (PMID 21893697)
- Curcumin inhibits the reaction [the compound results in increased expression of PTGS2 mRNA] (PMID 16782535, 16804969)
- Curcumin inhibits the reaction [the compound results in increased expression of PTGS2 protein] (PMID 16782535, 16804969)
- Dexamethasone inhibits the reaction [the compound results in increased expression of PTGS2 mRNA] (PMID 16782535)
- Dexamethasone inhibits the reaction [the compound results in increased expression of PTGS2 protein] (PMID 16782535)
- Genistein inhibits the reaction [the compound results in increased expression of PTGS2 mRNA] (PMID 19234664)
- Genistein inhibits the reaction [the compound results in increased expression of PTGS2 protein] (PMID 19234664)
- Isatin inhibits the reaction [the compound results in increased expression of PTGS2] (PMID 24316276)
- nitroaspirin inhibits the reaction [the compound results in increased expression of PTGS2 mRNA] (PMID 22039321)
- Resveratrol inhibits the reaction [the compound results in increased expression of PTGS2 protein] (PMID 16474422)
- Smoke promotes the reaction [the compound results in increased expression of PTGS2 mRNA] (PMID 11137876)
- Smoke promotes the reaction [the compound results in increased expression of PTGS2 protein] (PMID 11137876)
- Telmisartan inhibits the reaction [the compound results in increased expression of PTGS2 mRNA] (PMID 24831514)
- Chalcones inhibits the reaction [the compound affects the localization of RELA protein] (PMID 22410118)
- dapagliflozin inhibits the reaction [the compound results in increased phosphorylation of RELA protein] (PMID 33412153)
- Iridoid Glycosides inhibits the reaction [the compound results in increased expression of RELA mRNA] (PMID 21070844)
- Iridoid Glycosides inhibits the reaction [the compound results in increased expression of RELA protein] (PMID 21070844)
- Mesalamine inhibits the reaction [the compound results in increased phosphorylation of RELA protein] (PMID 33412153)
- oxymatrine inhibits the reaction [the compound results in increased phosphorylation of RELA protein] (PMID 35290143)
- Resveratrol inhibits the reaction [the compound results in increased expression of RELA protein] (PMID 16474422)
- Sulfasalazine inhibits the reaction [the compound results in increased expression of RELA mRNA] (PMID 21070844)
- Sulfasalazine inhibits the reaction [the compound results in increased expression of RELA protein] (PMID 21070844)
- Sulfasalazine inhibits the reaction [the compound results in increased phosphorylation of RELA protein] (PMID 35290143)
- Telmisartan inhibits the reaction [the compound results in increased expression of RELA mRNA] (PMID 24831514)
- Telmisartan inhibits the reaction [the compound results in increased expression of RELA protein] (PMID 24831514)
- cinnamaldehyde inhibits the reaction [the compound results in decreased expression of SOCS3 protein] (PMID 33522063)
- hesperetin inhibits the reaction [the compound results in decreased expression of SOCS3 protein] (PMID 33522063)
- dapagliflozin inhibits the reaction [the compound results in increased expression of SQSTM1 protein] (PMID 33412153)
- Mesalamine inhibits the reaction [the compound results in increased expression of SQSTM1 protein] (PMID 33412153)
- bergenin inhibits the reaction [the compound results in increased phosphorylation of STAT3 protein] (PMID 30365937)
- cinnamaldehyde inhibits the reaction [the compound results in increased phosphorylation of STAT3 protein] (PMID 33522063)
- hesperetin inhibits the reaction [the compound results in increased phosphorylation of STAT3 protein] (PMID 33522063)
- Active Hexose Correlated Compound inhibits the reaction [the compound results in increased expression of TFF3 mRNA] (PMID 17449585)
- kappa-casein glycomacropeptide inhibits the reaction [the compound results in increased expression of TFF3 mRNA] (PMID 15867298)
- Sulfasalazine inhibits the reaction [the compound results in increased expression of TFF3 mRNA] (PMID 17449585)
- ilomastat affects the reaction [the compound results in increased expression of TIMP1 mRNA] (PMID 18837084)
- ilomastat affects the reaction [the compound results in increased expression of TIMP1 protein] (PMID 18837084)
- oxymatrine inhibits the reaction [the compound results in decreased expression of TJP1 mRNA] (PMID 35290143)
- oxymatrine inhibits the reaction [the compound results in decreased expression of TJP1 protein] (PMID 35290143)
- Sulfasalazine inhibits the reaction [the compound results in decreased expression of TJP1 mRNA] (PMID 35290143)
- Sulfasalazine inhibits the reaction [the compound results in decreased expression of TJP1 protein] (PMID 35290143)
- Curcumin inhibits the reaction [the compound results in increased expression of TLR4 protein] (PMID 19002562)
- oxymatrine inhibits the reaction [the compound results in increased expression of TLR9 protein] (PMID 35290143)
- Sulfasalazine inhibits the reaction [the compound results in increased expression of TLR9 protein] (PMID 35290143)
- 4-methylesculetin inhibits the reaction [the compound results in increased expression of TNF protein] (PMID 22119283)
- Active Hexose Correlated Compound inhibits the reaction [the compound results in increased expression of TNF mRNA] (PMID 17449585)
- Active Hexose Correlated Compound inhibits the reaction [the compound results in increased secretion of TNF protein] (PMID 17449585)
- [allicin co-treated with Mesalamine] inhibits the reaction [the compound results in increased expression of TNF protein] (PMID 25729217)
- [allicin co-treated with Sulfasalazine] inhibits the reaction [the compound results in increased expression of TNF protein] (PMID 25729217)
- allicin inhibits the reaction [the compound results in increased expression of TNF protein] (PMID 25729217)
- Ampicillin inhibits the reaction [Aspirin promotes the reaction [the compound results in increased expression of TNF mRNA]] (PMID 21893697)
- Ampicillin inhibits the reaction [Aspirin promotes the reaction [the compound results in increased expression of TNF protein]] (PMID 21893697)
- Ampicillin inhibits the reaction [Celecoxib promotes the reaction [the compound results in increased expression of TNF mRNA]] (PMID 21893697)
- Ampicillin inhibits the reaction [Celecoxib promotes the reaction [the compound results in increased expression of TNF protein]] (PMID 21893697)
- Aspirin promotes the reaction [the compound results in increased expression of TNF mRNA] (PMID 21893697)
- Aspirin promotes the reaction [the compound results in increased expression of TNF protein] (PMID 22039321)
- Celecoxib promotes the reaction [the compound results in increased expression of TNF mRNA] (PMID 21893697)
- Celecoxib promotes the reaction [the compound results in increased expression of TNF protein] (PMID 21893697)
- Chalcones inhibits the reaction [the compound results in increased expression of TNF protein] (PMID 22410118)
- cinnamaldehyde inhibits the reaction [the compound results in increased expression of TNF protein] (PMID 33522063)
- Curcumin inhibits the reaction [the compound results in increased expression of TNF mRNA] (PMID 16782535, 16867261)
- Curcumin inhibits the reaction [the compound results in increased expression of TNF protein] (PMID 17276891)
- dapagliflozin inhibits the reaction [the compound results in increased expression of TNF protein] (PMID 33412153)
- Dexamethasone inhibits the reaction [the compound results in increased expression of TNF mRNA] (PMID 16782535, 16867261)
- Dinoprostone analog inhibits the reaction [the compound results in increased expression of TNF protein] (PMID 22039321)
- hesperetin inhibits the reaction [the compound results in increased expression of TNF protein] (PMID 33522063)
- Hydroxamic Acids analog promotes the reaction [the compound results in increased expression of TNF mRNA] (PMID 30503585)
- iberogast inhibits the reaction [the compound results in increased expression of TNF mRNA] (PMID 19196500)
- [Inosine Monophosphate co-treated with potassium oxonate] inhibits the reaction [the compound results in increased expression of TNF protein] (PMID 20868668)
- Inosine Monophosphate inhibits the reaction [the compound results in increased expression of TNF protein] (PMID 20868668)
- Iridoid Glycosides inhibits the reaction [the compound results in increased expression of TNF mRNA] (PMID 21070844)
- Isatin inhibits the reaction [the compound results in increased expression of TNF] (PMID 24316276)
- Mesalamine inhibits the reaction [the compound results in increased expression of TNF protein] (PMID 25729217, 33412153)
- nitroaspirin inhibits the reaction [the compound results in increased expression of TNF mRNA] (PMID 22039321)
- oxymatrine inhibits the reaction [the compound results in increased expression of TNF mRNA] (PMID 35290143)
- oxymatrine inhibits the reaction [the compound results in increased expression of TNF protein] (PMID 35290143)
- potassium oxonate inhibits the reaction [the compound results in increased expression of TNF protein] (PMID 20868668)
- Prednisolone inhibits the reaction [the compound results in increased expression of TNF protein] (PMID 22119283)
- Resveratrol inhibits the reaction [the compound results in increased expression of TNF protein] (PMID 16474422)
- SC 560 promotes the reaction [the compound results in increased expression of TNF protein] (PMID 22039321)
- SCH 442416 inhibits the reaction [Inosine Monophosphate inhibits the reaction [the compound results in increased expression of TNF protein]] (PMID 20868668)
- Sulfasalazine inhibits the reaction [the compound results in increased expression of TNF mRNA] (PMID 17449585, 21070844, 25727887)
- Sulfasalazine inhibits the reaction [the compound results in increased expression of TNF protein] (PMID 22119283, 25727887, 25729217)

Compound: Trinitrobenzenesulfonic Acid (MeSH D014302)
